Automatic matches of the figure's words to Homo sapiens gene names (unchecked): PIM3, GAST, LDHA, IL4R, TSC1, LATS1, TXN, CCL22, NPM1, TXNIP, RRAS2, VHL, PDGFRB, RHOBTB2, LDLR, PLEKHG2, FANCC, STK11, SDC1, CCL4, KRAS, FLI1, CLU, TEP1, STAT3, PIM1, CSP3, AXIN1, ETS2, PAX2, BRCA1, LEP, POU2AF1, FGFR3, RUNX1, FGF1, IGF2, CREB3L2, PLG, BCR, BCL2, PDGFRA, MDM2, MCF2L, PAX3, CAV2, MECOM, GATA4, PAX5, CBL, GATA2, LATS2, ETV1, ERG, PARK7, CDH3, PAX6, TAL1, OLIG2, GAS7, PAX1, RELB, SH3BP2, SP3, MAF, CD86, CCL2
Automatic matches of the figure's words to Mus musculus gene names (unchecked): Pim3, Gast, Ldha, Tsc1, Lats1, Ccl22, Npm1, Txnip, Rras2, Vhl, Pdgfrb, Rhobtb2, Ldlr, Plekhg2, Fancc, Stk11, Sdc1, Ccl4, Kras, Fli1, Clu, Tep1, Stat3, Pim1, Axin1, Ets2, Pax2, Brca1, Lep, Pou2af1, Fgfr3, Runx1, Fgf1, Igf2, Creb3l2, Plg, Bcr, Bcl2, Pdgfra, Mdm2, Ad, Mcf2l, Pax3, Cav2, Mecom, Gata4, Igf1r, Pax5, Akt2, Cbl, Gata2, Lats2, Etv1, Erg, Park7, Cdh3, Pax6, Tal1, Olig2, Gas7, Pax1, Relb, Sh3bp2, Sp3, Maf, Cd86, Ccl2

Caption: Networks and driver genes in urine exoDNA and matched tumor DNA of P1(A) Networks and driver genes in urine exoDNA and matched tumor sample of P1. (B) Networks and driver genes in urine exoDNA and matched tumor sample of P1. Note tight network clustering around KRAS and AKT pathways with mutated tumor suppressor pathways (TSC1 and BRCA1) and altered TP53 pathway (MDM2).
Paper: Unique somatic variants in DNA from urine exosomes of individuals with bladder cancer. Xunian Zhou, et al. Mol Ther Methods Clin Dev. 2021 Sep 10;22:360-376. PMC8408559, F5
Pathway figure: Unique somatic variants in DNA from urine exosomes of individuals with bladder cancer
